# NECTIN1
Organism: Homo sapiens
Identifier: Q15223
Protein name: Nectin-1

Regulation collected from pathway and interaction resources:
NECTIN3 (Nectin-3) acts on NECTIN1 [CellCall, CellChatDB, CellPhoneDB, DIP, HINT, HPRD, IntAct, KEGG, Lit-BM-17, SPIKE, Wang, Wojtowicz2020; PMID 23027581, 11544254, 30759143, 22902367, 21982860, 33961781, 12011057, 26186194]
NECTIN1 (Nectin-1) acts on NECTIN1 [Cellinker, DIP, HINT, HPRD, IntAct, Lit-BM-17, connectomeDB2020; PMID 30759143, 22902367, 21325282, 21980294, 21982860, 12011057, 11544254]
AFDN (Afadin) acts on NECTIN1 [CellTalkDB, Cellinker, DOMINO, Fantom5, HINT, HPRD, Lit-BM-17, PDZBase, Ramilowski2015, SPIKE, STRING, Wang, connectomeDB2020, iTALK; PMID 10225955, 10617658, 11544254, 15811349, 11]
CD96 (T-cell surface protein tactile) acts on NECTIN1 [CellChatDB, connectomeDB2020; PMID 17971293, 24658051, 30759143]
CADM3 (Cell adhesion molecule 3) acts on NECTIN1 [CellPhoneDB, ICELLNET, connectomeDB2020; PMID 15741237]
TP73 (Tumor protein p73) regulates transcription of NECTIN1 [HTRIdb; PMID 21245298]
Binding partners, no direction known: PRNP [HPRD, SPIKE; PMID 15146195, 16713569]; PRNP [HPRD, SPIKE; PMID 15146195, 16713569]; PVR [DIP, HPRD; PMID 22902367, 12011057]; SDCBP [IntAct, Lit-BM-17; PMID 26787460]

Intercellular roles and location: adhesion, cell adhesion, cell surface, cell surface ligand, extracellular, plasma membrane, plasma membrane transmembrane, receptor, secreted, tight junction, transmembrane, transmembrane predicted